# N1-Methylguanine in tRNA(Phe)
KEGG compound C20688

Reactions:
N1-Methylguanine in tRNA(Phe) + Pyruvate + S-Adenosyl-L-methionine <=> 4-Demethylwyosine in tRNA(Phe) + L-Methionine + 5'-Deoxyadenosine + CO2 + H2O (R10552, EC 4.1.3.44)
